11-Dehydrocorticosterone
KEGG compound C05490
Also called: 21-Hydroxypregn-4-ene-3,11,20-trione

[Properties]
- Formula: C21H28O4
- Exact mass: 344.1988
- Mol weight: 344.44

[Reactions]
- Corticosterone + NAD+ <=> 11-Dehydrocorticosterone + NADH + H+ (R03847, EC 1.1.1.-)
- Corticosterone + NADP+ <=> 11-Dehydrocorticosterone + NADPH + H+ (R03848, EC 1.1.1.146)
- 11-Dehydrocorticosterone <=> 21-Hydroxy-5beta-pregnane-3,11,20-trione (R08994)

[Pathways]
- Steroid hormone biosynthesis (map00140)

[Classification]
- Compounds with biological roles > Hormones and transmitters > Steroid hormones > Mineralocorticoids
- Lipids > ST  Sterol lipids > ST02 Steroids > ST0203 C21 steroids (gluco/mineralocorticoids, progestogins) and derivatives

[Cross-references]
- CAS: 72-23-1
- PubChem: 7849
- ChEBI: 78600
- LIPIDMAPS: LMST02030192
- J-GLOBAL: J5.250G
